MNXR140632: reaction in the MetaNetX namespace

Reaction: 8-O-methylfusarubin alcohol = 8-O-methylfusarubin
Mass and charge balanced.
Compounds:
- 8-O-methylfusarubin alcohol (MNXM163700; metacycM:CPD-18186), C16H16O7, charge 0, SMILES COC1=CC(OC)=C(O)C2=C1C(=O)C(CO)=C(CC(C)=O)C2=O
- 8-O-methylfusarubin (MNXM166708; metacycM:CPD-18187), C16H16O7, charge 0, SMILES COC1=CC(OC)=C(O)C2=C1C(=O)C1=C(CC(C)(O)OC1)C2=O

The same reaction in each source database:
- MetaCyc RXN-16862: 8-O-methylfusarubin alcohol => 8-O-methylfusarubin
- ModelSEED rxn45430: 8-O-methylfusarubin alcohol = 8-O-methylfusarubin
